Leydig cell mitogenic signals generated by the wild-type and constitutively active mutants of the lutropin/choriogonadotropin receptor (LHR)
Potential Leydig cell mitogenic signals generated by the wild-type and constitutively active mutants of the lutropin/choriogonadotropin receptor (LHR). Mario Ascoli. Mol Cell Endocrinol. ;260-262:244-248. PMC1761117, F1

A pathway (shown by the transparent shapes) involving the activation of the Gs/adenylyl cyclase/cAMP signaling cascade seems to be prominently involved in the LHR-provoked phosphorylation of ERK1/2 in MA-10 cells. Cyclic AMP seems to stimulate ERK1/2 phosphorylation by activating protein kinase A (PKA), which in turn activates Ras by a pathway that has not yet been characterized (indicated by the broken arrows and question marks). Additional LHR-mediated pathways for Ras activation are also possible as indicated by the curved arrow and question marks. The Ras-induced activation of the Raf1-MEK1-ERK1/2 cascade is presumed to occur by the classical pathway that has been so well described in many other cell types. A role for MEK has been documented by the inhibition of ERK1/2 phosphorylation induced by the addition of UO126, a selective MEK inhibitor.A role for cAMP can be readily documented by the inhibition of ERK1/2 phosphorylation induced by overexpression of a cAMP phosphodiesterase (PDE) and by the ability of 8Br-cAMP (a cAMP analog that activates PKA or cAMP-GEFs) to stimulate ERK1/2 phosphorylation. A role for PKA can be documented by the inhibition of ERK1/2 phosphorylation induced by overexpression of the heat stable PKA inhibitor (PKI) or by addition of H89, a selective PKA inhibitor. A role for Ras can be documented by ability of hCG to enhance the levels of Ras-GTP and by the inhibition of ERK1/2 phosphorylation induced by overexpression of a dominant-negative mutant (Ras-S17N).The involvement of cAMP-GEFs, and Rap1 can be excluded (shown by the gray shapes) by the inability of 8CPT-2Me-cAMP (a cAMP analog that selectively activates cAMP-GEFs) to stimulate ERK1/2 phosphorylation, by the inability of hCG to activate Rap1 and by the inability of a dominant negative mutant of Rap1 (Rap1b-S17N) to inhibit the hCG-induced increase in ERK1/2 phosphorylation.
